Cytochalasin D
Xenopus laevis, Comparative Toxicogenomics Database, MeSH D015638

Cytochalasin D affects the localization of protein:
- GNAT1 (PMID 16249472)
